Pathways for IAA biosynthesis in Arabidopsis
Auxin Biosynthesis, Transport, Signaling, and Its Roles in Plant Leaf Morphogenesis. Han Zheng, et al. Plants (Basel). 2026 Jan;15(1). PMC12787603, F2

Potential pathways for IAA biosynthesis in Arabidopsis. The de novo biosynthetic pathway of IAA initiates with Trp (marked in red) or its precursors. The enzymes identified in Arabidopsis are indicated on the arrows, while the conversion processes with unidentified genes are marked with question marks. Dashed lines represent unclear synthetic routes. Abbreviations: Indole-3-acetamide amidohydrolase (AMI), Anthranilate (ANT), Aldehyde oxidase 1 (AO1), Anthranilate synthase α (ASA), Anthranilate synthase β (ASB), Cytochrome P450 (CYP79B2, CYP79B3, CYP83B3), Epithiospecifier protein (ESP), Indole-3-acetaldehyde (IAAld), Indole-3-acetamide (IAM), Indole-3-acetamide hydrolase (IAMH), Indole-3-acetonitrile (IAN), Indole-3-acetaldoxime (IAOx), 3-Indolemethylglucoside (IG), Indole-3-Glycerol Phosphate (IGP), Indole synthase (INS), Indole-3-pyruvic acid (IPyA), Myrosinase (MYR), N-Hydroxytryptamine (NHT), Nitrilase (NIT), Tryptophan aminotransferase of Arabidopsis (TAA), Tryptophan Aminotransferase-Related (TAR), Tryptamine (TAM), Tryptophan synthase α (TSA), Tryptophan synthase β (TSB)

Possible Homo sapiens genes, matched automatically to the figure's text: ASB1, NIT1, NIT2
